A KEGG ortholog group

Pathways
  RNA polymerase (map03020)

Functional classification
  KEGG Orthology (KO) > Brite Hierarchies > Protein families: genetic information processing > Transcription machinery
  Transcription machinery > Eukaryotic type > RNA polymerase II system > RNA polymerase II > Pol IV and V specific subunits
  RNA polymerases [br01611.html] > RNA polymerases in prokaryotes and eukaryotes

The ortholog described above: DNA-directed RNA polymerase IV and V subunit 7
KEGG ortholog K16253
Symbol: NRPD7, NRPE7

Genes in model organisms
  Arabidopsis thaliana (thale cress): NRPD7, AT4G14520, NRPE7
  Oryza sativa japonica (Japanese rice): 107278405, 4337866

References
  Ream TS et al. Subunit compositions of the RNA-silencing enzymes Pol IV and Pol V reveal their origins as specialized forms of RNA polymerase II. Mol Cell 33:192-203 (2009) doi:10.1016/j.molcel.2008.12.015
